# sigD regulon

Organism: Corynebacterium glutamicum ATCC 13032
Source: CoryneRegNet 7

Activated targets (25):
Operon starting at cg3178
  - pks (cg3178): experimental, PMID 29148103
  - pccB (cg3177): predicted, PMID 29148103
- fadD2 (cg3179): experimental, PMID 29148103
- cop1 (cg3182): experimental, PMID 29148103
- cmt3 (cg1052): experimental, PMID 29148103
- cg1056: experimental, PMID 29148103
Operon starting at cg2878
  - purB (cg2876): experimental, PMID 29148103
- cmt1 (cg0413): experimental, PMID 29148103
Operon starting at cg0696
  - cg0697: experimental, PMID 29148103
Operon starting at cg0811
  - cg0810: predicted, PMID 29148103
  - cg0809: predicted, PMID 29148103
  - dtsR2 (cg0811): experimental, PMID 29148103
Operon starting at cg1247
  - cg1246: predicted, PMID 29148103
  - cg1247: experimental, PMID 29148103
- cg2320: experimental, PMID 29148103
- cg2572: experimental, PMID 29148103
- cg3009: experimental, PMID 29148103
- cg0532: experimental, PMID 29148103
- cg0607: experimental, PMID 29148103
- lppS (cg2720): experimental, PMID 29148103
- cg3181: predicted, PMID 29148103
- cg3180: predicted, PMID 29148103
Operon starting at cg1386
  - fixA (cg1386): experimental, PMID 29148103
- cg0136: experimental, PMID 29148103
- cg0486: experimental, PMID 29148103

Regulator gene: cg0696
